MNXR207052: reaction in the MetaNetX namespace

Reaction: PMF (MNXM01) [side 1] + Tyrosyl-Aspartyl-Arginine (MNXM1560793) [side 1] = PMF (MNXM01) [side 2] + Tyrosyl-Aspartyl-Arginine (MNXM1560793) [side 2]
Mass and charge balanced. Transport between compartments.
Compounds:
- PMF (MNXM01; mnx:PMF), H, charge 1, SMILES [H+]
- Tyrosyl-Aspartyl-Arginine (MNXM1560793; vmhM:tyrasparg), C19H28N6O7, charge 0, SMILES [H]/N=C(\N)NCCCC(N=C(O)C(CC(=O)O)N=C(O)C(N)CC1=CC=C(O)C=C1)C(=O)O

The same reaction in each source database:
- VMH TYRASPARGt: h [extracellular] + Tyrosyl-Aspartyl-Arginine [extracellular] => h [cytosol] + Tyrosyl-Aspartyl-Arginine [cytosol]
